# UDP-N-acetylglucosamine/UDP-N-acetyl-alpha-D-glucosaminouronate 4-epimerase
KEGG ortholog K02473
Symbol: wbpP
EC: 5.1.3.7, 5.1.3.45

Reactions catalysed:
- UDP-N-acetyl-alpha-D-glucosamine <=> UDP-N-acetyl-D-galactosamine (R00418)
- UDP-N-acetyl-2-amino-2-deoxy-D-glucuronate <=> UDP-N-acetyl-D-galactosaminuronic acid (R08706)

Pathways:
- Amino sugar and nucleotide sugar metabolism (map00520)
- O-Antigen nucleotide sugar biosynthesis (map00541)
- Metabolic pathways (map01100)
- Biosynthesis of nucleotide sugars (map01250)

Modules:
- UDP-GalNAcA biosynthesis, UDP-GlcNAc => UDP-GalNAcA (M01036)

Functional classification:
- Enzymes > 5. Isomerases > 5.1  Racemases and epimerases > 5.1.3  Acting on carbohydrates and derivatives > 5.1.3.7  UDP-N-acetylglucosamine 4-epimerase
- Enzymes > 5. Isomerases > 5.1  Racemases and epimerases > 5.1.3  Acting on carbohydrates and derivatives > 5.1.3.45  UDP-N-acetyl-alpha-D-glucosaminouronate 4-epimerase

Cross-references:
- COG: COG0451
- GO: 0003974

References:
- Belanger M et al. Functional analysis of genes responsible for the synthesis of the B-band O antigen of Pseudomonas aeruginosa serotype O6 lipopolysaccharide. Microbiology 145 ( Pt 12):3505-21 (1999) doi:10.1099/00221287-145-12-3505
- Miller WL et al. Flagellin glycosylation in Pseudomonas aeruginosa PAK requires the O-antigen biosynthesis enzyme WbpO. J Biol Chem 283:3507-18 (2008) doi:10.1074/jbc.M708894200
